MNXR172671: L-arabinose 1-dehydrogenase [NAD(P)(+)]

Reaction: NADH (MNXM10) + H(+) (MNXM1) + D-Talono-1,4-lactone (MNXM819740) = beta-D-talopyranose (MNXM1105844) + NAD(+) (MNXM8)
Mass and charge balanced.
Compounds:
- NADH (MNXM10; chebi:57945), C21H27N7O14P2, charge -2, SMILES NC(=O)C1=CN([C@@H]2O[C@H](COP(=O)([O-])OP(=O)([O-])OC[C@H]3O[C@@H](N4C=NC5=C4N=CN=C5N)[C@H](O)[C@@H]3O)[C@@H](O)[C@H]2O)C=CC1
- H(+) (MNXM1; mnx:PROTON), H, charge 1, SMILES [H+]
- D-Talono-1,4-lactone (MNXM819740; sabiorkM:30800), C6H10O6, charge 0, SMILES O=C1O[C@@H]([C@H](O)CO)[C@H](O)[C@@H]1O
- beta-D-talopyranose (MNXM1105844; chebi:83029), C6H12O6, charge 0, SMILES OC[C@H]1O[C@@H](O)[C@@H](O)[C@@H](O)[C@H]1O
- NAD(+) (MNXM8; chebi:57540), C21H26N7O14P2, charge -1, SMILES NC(=O)C1=CC=C[N+]([C@@H]2O[C@H](COP(=O)([O-])OP(=O)([O-])OC[C@H]3O[C@@H](N4C=NC5=C4N=CN=C5N)[C@H](O)[C@@H]3O)[C@@H](O)[C@H]2O)=C1
EC numbers: 1.1.1.376 (L-arabinose 1-dehydrogenase [NAD(P)(+)])

The same reaction in each source database:
- SABIO-RK 14862: NAD+ + D-Talose = NADH + H+ + D-Talono-1,4-lactone
